ClC-Kb
Class: ion channel
Family: ClC family
Genes: human CLCNKB; mouse Clcnkb; rat Clcnkb

Ligands:
- Approved drug: niflumic acid (activator, non-selective; pEC50 3.0-5.0; human)
- 3-phenyl-CPP (channel blocker, non-selective; human)
- DIDS (channel blocker, non-selective; human)